One subsystem of Curated model of A. baumannii AYE (BioModels MODEL2406250007), a genome-scale metabolic model of Acinetobacter baumannii AYE: 10 reactions and 8 genes.

1. Nicotinate-nucleotide dimethylbenzimidazole phosphoribosyltransferase, EC 2.4.2.21
   5,6-Dimethylbenzimidazole + Nicotinate D-ribonucleotide -> N1-(5-Phospho-alpha-D-ribosyl)-5,6-dimethylbenzimidazole + H+ + Nicotinate  (cytosol)
   Genes: ABAYE_RS10195

2. 3,4-Dihydroxy-2-butanone-4-phosphate synthase, EC 4.1.99.12
   D-Ribulose 5-phosphate -> 3,4-dihydroxy-2-butanone 4-phosphate + Formate + H+  (cytosol)
   Genes: ABAYE_RS01020 or ABAYE_RS14890

3. Riboflavin synthase, EC 2.5.1.9, 2.5.1.78
   4-(1-D-Ribitylamino)-5-aminouracil + 3,4-dihydroxy-2-butanone 4-phosphate -> 6,7-Dimethyl-8-(1-D-ribityl)lumazine + 2 H2O + Phosphate  (cytosol)
   Genes: ABAYE_RS01015

4. Riboflavin synthase, EC 2.5.1.9
   2 6,7-Dimethyl-8-(1-D-ribityl)lumazine -> 4-(1-D-Ribitylamino)-5-aminouracil + Riboflavin C17H20N4O6  (cytosol)
   Genes: ABAYE_RS17635

5. Riboflavin kinase, EC 2.7.1.26
   ATP + Riboflavin C17H20N4O6 -> ADP + FMN C17H19N4O9P + H+  (cytosol)
   Genes: ABAYE_RS19090

6. FMN adenylyltransferase, EC 2.7.7.2
   ATP + FMN C17H19N4O9P + H+ -> FAD + Diphosphate  (cytosol)
   Genes: ABAYE_RS19090

7. GTP cyclohydrolase II
   GTP + 3 H2O -> 2 5 Diamino 6 hydroxy 4 5 phosphoribosylamino pyrimidine + Formate + 2 H+ + Diphosphate  (cytosol)
   Genes: ABAYE_RS01020 or ABAYE_RS02415

8. Diaminohydroxyphosphoribosylaminopyrimidine deaminase
   2 5 Diamino 6 hydroxy 4 5 phosphoribosylamino pyrimidine + H2O + H+ -> 5-Amino-6-(5'-phosphoribosylamino)uracil + Ammonium  (cytosol)
   Genes: ABAYE_RS17645

9. 5-amino-6-(5-phosphoribosylamino)uracil reductase, EC 1.1.1.193
   5-Amino-6-(5'-phosphoribosylamino)uracil + H+ + NADPH -> 5-Amino-6-(5'-phosphoribitylamino)uracil + NADP+  (cytosol)
   Genes: ABAYE_RS17645

10. Pyrimidine phosphatase, EC 3.1.3.104, 3.1.3.-
   5-Amino-6-(5'-phosphoribitylamino)uracil + H2O -> 4-(1-D-Ribitylamino)-5-aminouracil + Phosphate  (cytosol)

Genes: ABAYE_RS10195, ABAYE_RS17645, ABAYE_RS01015, ABAYE_RS01020, ABAYE_RS14890, ABAYE_RS17635, ABAYE_RS19090, ABAYE_RS02415

Subsystem: Riboflavin metabolism